Ortholog: glycerol-3-phosphate dehydrogenase subunit C
KEGG ortholog K00113
Symbol: glpC

## Reactions catalysed
sn-Glycerol 3-phosphate + FAD <=> Glycerone phosphate + FADH2 (R00848)

## Pathways
Glycerophospholipid metabolism (map00564)
Metabolic pathways (map01100)
Biosynthesis of secondary metabolites (map01110)

## Genes in model organisms
Escherichia coli K-12 MG1655: glpC

## Cross-references
COG: COG0247

## References
Cole ST et al. Nucleotide sequence and gene-polypeptide relationships of the glpABC operon encoding the anaerobic sn-glycerol-3-phosphate dehydrogenase of Escherichia coli  K-12. J Bacteriol 170:2448-56 (1988) PMID:3286606
